Organism: Homo sapiens
Source: Raredon 2019

Ligand -> receptor pairs (+ joins subunits):
1. LAMA2 -> ITGB1
2. LAMB1 -> ITGA6
3. LAMB1 -> ITGB1
4. LAMC2 -> ITGA3
5. LAMC2 -> ITGA6
6. LAMC2 -> ITGB1
7. NTN1 -> UNC5C
8. NTN4 -> DCC
9. LAMA2 -> RPSA
10. LAMC2 -> ITGB4

Ligand-side genes: LAMA2 (Laminin subunit alpha-2); LAMB1 (Laminin subunit beta-1); LAMC2 (Laminin subunit gamma-2); NTN1 (Netrin-1); NTN4 (Netrin-4)
Receptor genes: DCC (Netrin receptor DCC); ITGA3 (Integrin alpha-3); ITGA6 (Integrin alpha-6); ITGB1 (Integrin beta-1); ITGB4 (Integrin beta-4); RPSA (Small ribosomal subunit protein uS2); UNC5C (Netrin receptor UNC5C)

Signalling family: Laminins